Automatic matches of the figure's words to Homo sapiens gene names (unchecked): LHPP, PDE7B, FARS2, RERE, ARHGEF3, PTHLH, ATXN2, MECOM, ABO, FMNL2, CLU, GMDS, ACOXL, DERA, ZFPM2, GLIS3, FNDC3B, SMG6

Caption: Genomic verification test results for glaucoma closest diseases on glaucoma-related hub diseases-biomarkers interaction network. (A) There were 27 overlapping genes for glaucoma and asthma from GWAS data. (B) Protein–protein interaction (PPI) network for glaucoma–asthma genes. Only PTHLH-ETS1 and ATXN2-RBFO1 showed significant connections. (C) Pathway enrichment analysis results for glaucoma–asthma genes. These genes were mapped mainly on cytoplasmic ribonucleoprotein granule, ribonucleoprotein granule, trans-Golgi network, cytoplasmic stress granule and histone deacetylase complex. (D) Glaucoma shared three disease-specific genes with hepatitis B. (E) No connection was identified for the three glaucoma–hepatitis B genes. (F) Pathway enrichment results for glaucoma–hepatitis B genes. These genes were mapped on the Metabolism pathway. (G) Nine genes were identified as glaucoma–myocardial infarction (MI) shared disease-specific genes. (H) PPI network for glaucoma–MI genes. (I) GMDS and FNDC3B showed a significant relationship on PPI network
Paper: Network-based hub biomarker discovery for glaucoma. Min Li, et al. BMJ Open Ophthalmol. 2024;9(1). PMC11580298, F3
Pathway figure: Network-based hub biomarker discovery for glaucoma
